MNXR163149: Metabolism (Formation/Degradation) of TyrThr

Reaction: L-threonine (MNXM142) + L-tyrosine (MNXM76) = Tyrosyl-Threonine (MNXM744967) + H2O (WATER)
Mass and charge balanced.

The same reaction in each source database:
- BiGG TYRTHRr (Metabolism (Formation/Degradation) of TyrThr): L-Threonine + L-Tyrosine = H2O H2O + Tyrosyl-Threonine
- VMH TYRTHRr: Water + Tyrosyl-Threonine => L-threonine + L-tyrosine
